MNXR170179: reaction in the MetaNetX namespace

Reaction: (8S,9R)-epoxy-(5Z,11Z,14Z)-eicosatrienoate (MNXM39470) + H2O (WATER) = (8S,9S)-dihydroxy-(5Z,11Z,14Z)-eicosatrienoate (MNXM745381)
Mass and charge balanced.

The same reaction in each source database:
- Rhea 53972: (8S,9R)-epoxy-(5Z,11Z,14Z)-eicosatrienoate + H2O = (8S,9S)-dihydroxy-(5Z,11Z,14Z)-eicosatrienoate
